Phenylisopropyladenosine
Oryctolagus cuniculus, Comparative Toxicogenomics Database, MeSH D010660

Effects on cell and tissue processes:
- Phenylisopropyladenosine inhibits the reaction [1-Methyl-3-isobutylxanthine results in increased lipid catabolic process], in Adipocytes (PMID 7910434)
